# Apigenin 7-O-neohesperidoside
KEGG compound C12627
Also called: Rhoifolin; Rhoifoloside

## Properties
* Formula: C27H30O14
* Exact mass: 578.1636
* Mol weight: 578.52

## Reactions
* Apigenin 7-O-beta-D-glucoside + UDP-L-rhamnose <=> Apigenin 7-O-neohesperidoside + UDP (R06826, EC 2.4.1.236)

## Pathways
* Flavone and flavonol biosynthesis (map00944)

## Classification
* Lipids > PK  Polyketides > PK12 Flavonoids > PK1211 Flavones and Flavonols
* Phytochemical compounds > Flavonoids > Flavonoids > Flavones
* Glycosides > O-glycosides > Flavonoid glycosides > Flavones and flavonols
* Dietary phytochemicals [br08012.html] > Flavonoids

## Cross-references
* CAS: 17306-46-6
* PubChem: 583017
* LIPIDMAPS: LMPK12110356
* KNApSAcK: C00004157
* NIKKAJI: J13.923H
